sat1b (ZFIN:ZDB-GENE-041001-39)
Organism: Danio rerio
Type: Gene Ontology causal activity model

Annotated activities:
- sat1b has diamine N-acetyltransferase activity [direct assay: PMID 20692222]
- sat1b acts causally upstream of or within angiogenesis [mutant phenotype: PMID 19389629]